MNXR195201: laccase

Reaction: O-sinapoylcholine (MNXM2431) + O2 (MNXM735438) = Acceptor (MNXM8975) + 2 H2O (WATER)
Not balanced or not checked.
Compounds:
- O-sinapoylcholine (MNXM2431; chebi:16353), C16H24NO5, charge 1, SMILES COC1=CC(/C=C/C(=O)OCC[N+](C)(C)C)=CC(OC)=C1O
- O2 (MNXM735438; chebi:15379), O2, charge 0, SMILES O=O
- Acceptor (MNXM8975; keggC:C00028)
- H2O (WATER; mnx:WATER), H2O, charge 0, SMILES [H]O[H]
EC numbers: 1.10.3.2 (laccase)

The same reaction in each source database:
- SABIO-RK 15818: O2 + Sinapoylcholine = 2 H2O + Oxidized donor
